Pathway: ethanol degradation
Organism: Saccharomyces cerevisiae (strain YJM789) (Baker's yeast)

Class: Alcohol metabolism

Sub-pathway: acetate from ethanol
Step 2 of 2: Aldehyde dehydrogenase 5, mitochondrial, gene ALD5, UniProt A6ZR27, EC 1.2.1.5
  an aldehyde + NADP(+) + H2O = a carboxylate + NADPH + 2 H(+) [RHEA:11888]
  an aldehyde + NAD(+) + H2O = a carboxylate + NADH + 2 H(+) [RHEA:16185]
  Regulation: Induced by potassium ions.
  Location: Mitochondrion matrix
  Function: Minor mitochondrial aldehyde dehydrogenase isoform. Plays a role in regulation or biosynthesis of electron transport chain components. Involved in the biosynthesis of acetate during anaerobic growth on glucose (By similarity).
